Organism: Bifidobacterium longum (strain NCC 2705)

Sub-pathway: XMP from xanthine
Step 1 of 1: Xanthine phosphoribosyltransferase, gene xpt (BL0891), UniProt Q8G5W1, EC 2.4.2.22
  XMP + diphosphate = xanthine + 5-phospho-alpha-D-ribose 1-diphosphate [RHEA:10800]
  Location: Cytoplasm
  Function: Converts the preformed base xanthine, a product of nucleic acid breakdown, to xanthosine 5'-monophosphate (XMP), so it can be reused for RNA or DNA synthesis.
  Evidence for the pathway: by sequence model

Pathway: XMP biosynthesis via salvage pathway (purine metabolism) in Bifidobacterium longum (strain NCC 2705).
